Herrgård2008_MetabolicNetwork_Yeast (BioModels MODEL0072364382): Tyrosine, Tryptophan, and Phenylalanine Metabolism
Organism: Saccharomyces cerevisiae
53 reactions.

reaction | equation | compartment | EC | gene rule | PMID
aldehyde dehydrogenase (phenylacetaldehyde, NAD) | H2O + NAD+ + Phenylacetaldehyde <=> 2 H+ + NADH + Phenylacetic acid | cytoplasm | 1.2.1.5 | - | 8801420
amidase | H2O + 2-Phenylacetamide <=> Ammonium + Phenylacetic acid | cytoplasm | 3.5.1.4 | - | 2263500
aldehyde dehydrogenase (phenylacetaldehyde, NAD) | H2O + NAD+ + Phenylacetaldehyde <=> 2 H+ + NADH + Phenylacetic acid | cytoplasm | 1.2.1.5 | - | 8801420
aldehyde dehydrogenase (indole-3-acetaldehyde, NAD), mitochondrial | H2O + Indole-3-acetaldehyde + NAD+ <=> 2 H+ + Indole-3-acetate + NADH | mitochondrion | 1.2.1.3 | - | -
aldehyde dehydrogenase (indole-3-acetaldehyde, NADP), mitochondrial | H2O + Indole-3-acetaldehyde + NADP+ <=> 2 H+ + Indole-3-acetate + NADPH | mitochondrion | 1.2.1.3 | - | 9675847
aldehyde dehydrogenase (indole-3-acetaldehyde, NADP), mitochondrial | H2O + Indole-3-acetaldehyde + NADP+ <=> 2 H+ + Indole-3-acetate + NADPH | mitochondrion | 1.2.1.3 | - | 9675847
amidase | H2O + Indole-3-acetamide <=> Indole-3-acetate + Ammonium | cytoplasm | 3.5.1.4 | - | 2263500
aldehyde dehydrogenase (indole-3-acetaldehyde, NADP) | H2O + Indole-3-acetaldehyde + NADP+ <=> 2 H+ + Indole-3-acetate + NADPH | cytoplasm | 1.2.1.3 | - | -
catalase | 2 Hydrogen peroxide <=> 2 H2O + O2 | cytoplasm | 1.11.1.6 | - | 3536508
catalase A, peroxisomal | 2 Hydrogen peroxide <=> 2 H2O + O2 | peroxisome | 1.11.1.6 | - | 9931255
3-deoxy-D-arabino-heptulosonate 7-phosphate synthetase | D-Erythrose 4-phosphate + H2O + Phosphoenolpyruvate <=> 2-Dehydro-3-deoxy-D-arabino-heptonate 7-phosphate + Phosphate | cytoplasm | 2.5.1.54 | - | 2880280
3-dehydroquinate synthase | 2-Dehydro-3-deoxy-D-arabino-heptonate 7-phosphate <=> 3-Dehydroquinate + Phosphate | cytoplasm | 4.2.3.4 | - | 6355828
3-dehydroquinate dehydratase | 3-Dehydroquinate <=> 3-Dehydroshikimate + H2O | cytoplasm | 4.2.3.4 | - | -
shikimate dehydrogenase | 3-Dehydroshikimate + H+ + NADPH <=> NADP+ + Shikimate | cytoplasm | 4.2.3.4 | - | 6355828
shikimate kinase | ATP + Shikimate <=> ADP + H+ + Shikimate 5-phosphate | cytoplasm | 4.2.3.4 | - | 6355828
3-phosphoshikimate 1-carboxyvinyltransferase | Phosphoenolpyruvate + Shikimate 5-phosphate <=> 5-O-(1-Carboxyvinyl)-3-phosphoshikimate + Phosphate | cytoplasm | 4.2.3.4 | - | 6355828
chorismate synthase | 5-O-(1-Carboxyvinyl)-3-phosphoshikimate <=> chorismate + Phosphate | cytoplasm | 4.2.3.5 | - | 8971708
chorismate mutase | chorismate <=> Prephenate | cytoplasm | 5.4.99.5 | - | 3027508
prephenate dehydrogenase | NAD+ + Prephenate <=> 3-(4-Hydroxyphenyl)pyruvate + CO2 + NADH | cytoplasm | - | - | -
4-Hydroxyphenylpyruvate:oxygen oxidoreductase | 3-(4-Hydroxyphenyl)pyruvate + O2 <=> CO2 + Homogentisate | cytoplasm | - | - | -
Homogentisate:oxygen 1,2-oxidoreductase (decyclizing) | Homogentisate + O2 <=> 4-Maleylacetoacetate + H+ | cytoplasm | - | - | -
maleylacetoacetate isomerase | 4-Maleylacetoacetate <=> 4-Fumarylacetoacetate | cytoplasm | - | - | -
fumarylacetoacetase | 4-Fumarylacetoacetate + H2O <=> Acetoacetate + Fumarate + H+ | cytoplasm | - | - | -
prephenate dehydrogenase (NADP) | NADP+ + Prephenate <=> 3-(4-Hydroxyphenyl)pyruvate + CO2 + NADPH | cytoplasm | 1.3.1.13 | - | 2697638
tyrosine transaminase | 3-(4-Hydroxyphenyl)pyruvate + L-Glutamate <=> 2-Oxoglutarate + L-Tyrosine | cytoplasm | - | - | 9491083
phenylalanine transaminase | 2-Oxoglutarate + L-Phenylalanine <=> L-Glutamate + Phenylpyruvate | cytoplasm | - | - | 9491083
tryptophan transaminase | 2-Oxoglutarate + L-Tryptophan <=> L-Glutamate + Indolepyruvate | cytoplasm | - | - | 9491083
phenylalanine transaminase | 2-Oxoglutarate + L-Phenylalanine <=> L-Glutamate + Phenylpyruvate | cytoplasm | - | - | 9491083
tryptophan transaminase | 2-Oxoglutarate + L-Tryptophan <=> L-Glutamate + Indolepyruvate | cytoplasm | - | - | 9491083
tyrosine transaminase | 3-(4-Hydroxyphenyl)pyruvate + L-Glutamate <=> 2-Oxoglutarate + L-Tyrosine | cytoplasm | - | - | 9491083
L-tyrosine N-formyltransferase | 10-Formyltetrahydrofolate + L-Tyrosine <=> N-Formyl-L-tyrosine + H+ + 5,6,7,8-Tetrahydrofolate | cytoplasm | - | - | 8706696
N-formyltyrosine oxidase | 2 N-Formyl-L-tyrosine + H+ + NADPH <=> N,N-bisformyl-dityrosine + NADP+ | cytoplasm | 1.6.2.4 | - | 8706696
Indole-3-pyruvate decarboxylase | H+ + Indolepyruvate <=> CO2 + Indole-3-acetaldehyde | cytoplasm | 4.1.1.1 | - | 12902239
Indole-3-pyruvate decarboxylase | H+ + Indolepyruvate <=> CO2 + Indole-3-acetaldehyde | cytoplasm | 4.1.1.1 | - | 12902239
Indole-3-pyruvate decarboxylase | H+ + Indolepyruvate <=> CO2 + Indole-3-acetaldehyde | cytoplasm | 4.1.1.1 | - | 12902239
Indole-3-pyruvate decarboxylase | H+ + Indolepyruvate <=> CO2 + Indole-3-acetaldehyde | cytoplasm | - | - | 12902239
prephenate dehydratase | H+ + Prephenate <=> CO2 + H2O + Phenylpyruvate | cytoplasm | 4.2.1.51 | - | 7502583
3-deoxy-D-arabino-heptulosonate 7-phosphate synthetase | D-Erythrose 4-phosphate + H2O + Phosphoenolpyruvate <=> 2-Dehydro-3-deoxy-D-arabino-heptonate 7-phosphate + Phosphate | cytoplasm | 2.5.1.54 | - | 2880280
2-deoxy-D-arabino-heptulosonate 7-phosphate synthetase, mitochondrial | D-Erythrose 4-phosphate + H2O + Phosphoenolpyruvate <=> 2-Dehydro-3-deoxy-D-arabino-heptonate 7-phosphate + Phosphate | mitochondrion | 2.5.1.54 | - | -
diamine transaminase | Acetyl-CoA + Spermine <=> N1-Acetylspermine + CoA + H+ | cytoplasm | - | - | -
Spermidine acetyltransferase | Acetyl-CoA + Spermidine <=> N1-Acetylspermidine + CoA + H+ | cytoplasm | - | - | -
tyrosine transaminase (mitochondrial) | 3-(4-Hydroxyphenyl)pyruvate + L-Glutamate <=> 2-Oxoglutarate + L-Tyrosine | mitochondrion | 2.6.1.1 | - | -
tyrosine transaminase (peroxisomal) | 3-(4-Hydroxyphenyl)pyruvate + L-Glutamate <=> 2-Oxoglutarate + L-Tyrosine | peroxisome | 2.6.1.1 | - | -
3-hydroxyanthranilate 3,4-dioxygenase | 3-Hydroxyanthranilate + O2 <=> 2-Amino-3-carboxymuconate semialdehyde + H+ | cytoplasm | 1.13.11.6 | - | 9539135
anthranilate phosphoribosyltransferase | Anthranilate + 5-Phospho-alpha-D-ribose 1-diphosphate <=> Diphosphate + N-(5-Phospho-D-ribosyl)anthranilate | cytoplasm | 2.4.2.18 | - | -
phosphoribosylanthranilate isomerase | N-(5-Phospho-D-ribosyl)anthranilate <=> 1-(2-Carboxyphenylamino)-1-deoxy-D-ribulose 5-phosphate | cytoplasm | 5.3.1.24 | - | 348687
indole-3-glycerol-phosphate synthase | 1-(2-Carboxyphenylamino)-1-deoxy-D-ribulose 5-phosphate + H+ <=> C'-(3-Indolyl)-glycerol 3-phosphate + CO2 + H2O | cytoplasm | 4.1.3.27 | - | 6323449
tryptophan synthase (indoleglycerol phosphate) | C'-(3-Indolyl)-glycerol 3-phosphate + L-Serine <=> Glyceraldehyde 3-phosphate + H2O + L-Tryptophan | cytoplasm | 4.2.1.20 | - | 6342605
L-Tryptophan:oxygen 2,3-oxidoreductase (decyclizing) | O2 + L-Tryptophan <=> L-Formylkynurenine | cytoplasm | - | - | 12062417
N-Formyl-L-kynurenine amidohydrolase | L-Formylkynurenine + H2O <=> L-Kynurenine + Formate + H+ | cytoplasm | - | - | 12062417
kynureninase | L-Kynurenine + H2O <=> L-Alanine + Anthranilate + H+ | cytoplasm | 3.7.1.3 | - | 12062417
3-Hydroxy-L-kynurenine hydrolase | H2O + 3-Hydroxy-L-kynurenine <=> 3-Hydroxyanthranilate + L-Alanine | cytoplasm | 3.7.1.3 | - | -
kynurenine 3-monooxygenase | L-Kynurenine + H+ + NADPH + O2 <=> H2O + 3-Hydroxy-L-kynurenine + NADP+ | cytoplasm | 1.14.13.9 | - | 12062417